Receptor: Tnfsf15
Organism: Mus musculus
Protein name: Tumor necrosis factor ligand superfamily member 15

Ligands in cell-cell communication lists:
Tnfrsf25: listed by Baccin 2020; most lists have ligand and receptor the other way round; membrane ligand; curators' verdict: not expressed